Acquired and intrinsic BRAF inhibitor resistance in BRAF V600E mutant melanoma
Acquired and intrinsic BRAF inhibitor resistance in BRAF V600E mutant melanoma. Inna V. Fedorenko, et al. Biochem Pharmacol. ;82(3):201-209. PMC4001781, F3

Multiple mechanisms of acquired BRAF inhibitor resistance have been identified. BRAF V600E melanoma cells chronically treated with BRAF inhibitors acquire drug resistance via switching between the three isoforms of RAF (ARAF, BRAF, CRAF) to activate the MAPK pathway. Increased IGFR1 and PDGFR signaling may also allow for resistance by activating PI3K/AKT signaling as well as other pathways. Resistance can also arise following the reactivation of the MAPK pathway, this can occur following the acquisition of activating mutations in NRAS (Q61K) and MEK (C121S) and the increased expression of the MAP3K8 (COT).

Possible Homo sapiens genes, matched automatically to the figure's text: NRAS, ARAF, BRAF, PDGFRB
